A pathway curated in 1 organisms.

Members:
- D-alpha-glycerophosphatase (EC 3.1.3.-), 1 protein

Pathway: glycerol biosynthesis (polyol metabolism).
